MNXR192845: reaction in the MetaNetX namespace

Reaction: a [Co(I) quaternary-amine-specific corrinoid protein] + ADP + Acceptor + phosphate = a [Co(II) quaternary-amine-specific corrinoid protein] + a reduced one electron carrier + ATP + H2O
Not balanced or not checked.
Compounds:
- a [Co(I) quaternary-amine-specific corrinoid protein] (MNXM1134243; metacycM:CoI-MtpC-Proteins), C54H79CoN14O9*2, charge 0, SMILES [*]N[C@@H](CC1=CNC=[N+]1[Co-4]123N4C5=C(C)C6=[N+]1C(=CC1=[N+]2C(=C(C)C2=[N+]3[C@@](C)([C@H]4[C@H](CC(N)=O)[C@@]5(C)CCC(=O)NC[C@@H](C)O)[C@@](C)(CC(N)=O)[C@@H]2CCC(N)=O)[C@@](C)(CC(N)=O)[C@@H]1CCC(N)=O)C(C)(C)[C@@H]6CCC(N)=O)C([*])=O
- ADP (MNXM40333; chebi:456216), C10H12N5O10P2, charge -3, SMILES NC1=NC=NC2=C1N=CN2[C@@H]1O[C@H](COP(=O)([O-])OP(=O)([O-])[O-])[C@@H](O)[C@H]1O
- Acceptor (MNXM8975; keggC:C00028)
- phosphate (MNXM9; chebi:43474), HO4P, charge -2, SMILES [H]OP(=O)([O-])[O-]
- a [Co(II) quaternary-amine-specific corrinoid protein] (MNXM1134244; metacycM:CoII-MtpC-Proteins), C54H79CoN14O9*2, charge 1, SMILES [*]N[C@@H](CC1=CNC=[N+]1[Co-3]123N4C5=C(C)C6=[N+]1C(=CC1=[N+]2C(=C(C)C2=[N+]3[C@@](C)([C@H]4[C@H](CC(N)=O)[C@@]5(C)CCC(=O)NC[C@@H](C)O)[C@@](C)(CC(N)=O)[C@@H]2CCC(N)=O)[C@@](C)(CC(N)=O)[C@@H]1CCC(N)=O)C(C)(C)[C@@H]6CCC(N)=O)C([*])=O
- a reduced one electron carrier (MNXM1134311; metacycM:Donor-H1), H4*, charge 0, SMILES [H][*]([H])([H])[H]
- ATP (MNXM3; chebi:30616), C10H12N5O13P3, charge -4, SMILES NC1=NC=NC2=C1N=CN2[C@@H]1O[C@H](COP(=O)([O-])OP(=O)([O-])OP(=O)([O-])[O-])[C@@H](O)[C@H]1O
- H2O (WATER; mnx:WATER), H2O, charge 0, SMILES [H]O[H]
EC numbers: 1.16.99.M4

The same reaction in each source database:
- MetaCyc RXN-21064: a [Co(II) quaternary-amine-specific corrinoid protein] + a reduced one electron carrier + ATP + H2O => a [Co(I) quaternary-amine-specific corrinoid protein] + an oxidized electron carrier + ADP + phosphate + 2 H+
